Pathway: isopentenyl diphosphate biosynthesis via DXP pathway
Organism: Deinococcus radiodurans (strain ATCC 13939 / DSM 20539 / JCM 16871 / CCUG 27074 / LMG 4051 / NBRC 15346 / NCIMB 9279 / VKM B-1422 / R1)

Class: Isoprenoid biosynthesis

Sub-pathway: isopentenyl diphosphate from 1-deoxy-D-xylulose 5-phosphate
Step 1 of 6: 1-deoxy-D-xylulose 5-phosphate reductoisomerase, gene dxr (DR_1508), UniProt Q9RU84, EC 1.1.1.267
  1-deoxy-D-xylulose 5-phosphate + NADPH + H(+) => 2-C-methyl-D-erythritol 4-phosphate + NADP(+) [RHEA:13717]
  Cofactors: Mg(2+), Mn(2+)
  Evidence for the pathway: by sequence model
Step 2 of 6: 2-C-methyl-D-erythritol 4-phosphate cytidylyltransferase, gene ispD (DR_2604), UniProt Q9RR90, EC 2.7.7.60
  2-C-methyl-D-erythritol 4-phosphate + CTP + H(+) = 4-CDP-2-C-methyl-D-erythritol + diphosphate [RHEA:13429]
  Function: Catalyzes the formation of 4-diphosphocytidyl-2-C-methyl-D-erythritol from CTP and 2-C-methyl-D-erythritol 4-phosphate (MEP).
  Evidence for the pathway: by sequence model
Step 3 of 6: 4-diphosphocytidyl-2-C-methyl-D-erythritol kinase, gene ispE (DR_2605), UniProt Q9RR89, EC 2.7.1.148
  4-CDP-2-C-methyl-D-erythritol + ATP = 4-CDP-2-C-methyl-D-erythritol 2-phosphate + ADP + H(+) [RHEA:18437]
  Function: Catalyzes the phosphorylation of the position 2 hydroxy group of 4-diphosphocytidyl-2C-methyl-D-erythritol.
  Evidence for the pathway: by sequence model
Step 4 of 6: 2-C-methyl-D-erythritol 2,4-cyclodiphosphate synthase, gene ispF (DR_0230), UniProt Q9RXS6, EC 4.6.1.12
  4-CDP-2-C-methyl-D-erythritol 2-phosphate = 2-C-methyl-D-erythritol 2,4-cyclic diphosphate + CMP [RHEA:23864]
  Cofactors: a divalent metal cation
  Evidence for the pathway: by sequence model
Step 5 of 6: 4-hydroxy-3-methylbut-2-en-1-yl diphosphate synthase (flavodoxin), gene ispG (DR_0386), UniProt Q9RXC9, EC 1.17.7.3
  (2E)-4-hydroxy-3-methylbut-2-enyl diphosphate + oxidized [flavodoxin] + H2O + 2 H(+) = 2-C-methyl-D-erythritol 2,4-cyclic diphosphate + reduced [flavodoxin] [RHEA:43604]
  Cofactors: [4Fe-4S] cluster
  Evidence for the pathway: by sequence model
Step 6 of 6: 4-hydroxy-3-methylbut-2-enyl diphosphate reductase, gene ispH (DR_2164), UniProt Q9RSG0, EC 1.17.7.4
  isopentenyl diphosphate + 2 oxidized [2Fe-2S]-[ferredoxin] + H2O = (2E)-4-hydroxy-3-methylbut-2-enyl diphosphate + 2 reduced [2Fe-2S]-[ferredoxin] + 2 H(+) [RHEA:24488]
  dimethylallyl diphosphate + 2 oxidized [2Fe-2S]-[ferredoxin] + H2O = (2E)-4-hydroxy-3-methylbut-2-enyl diphosphate + 2 reduced [2Fe-2S]-[ferredoxin] + 2 H(+) [RHEA:24825]
  Cofactors: [4Fe-4S] cluster
  Evidence for the pathway: by sequence model
